(2E)-pentadecenoyl-CoA (cpd40885) in ModelSEED biochemistry

formula C36H58N7O17P3S, charge -4; SMILES CCCCCCCCCCCC/C=C/C(=O)SCCNC(=O)CCNC(=O)[C@H](O)C(C)(C)COP(=O)([O-])OP(=O)([O-])OC[C@H]1O[C@@H](n2cnc3c(N)ncnc32)[C@H](O)[C@@H]1OP(=O)([O-])[O-]; InChIKey BUFWYEICGKLDLP-OUZMRWKYSA-J

Synonyms: (E)-2-pentadecenoyl-CoA(4-); (E)-pentadec-2-enoyl-CoA(4-); trans-pentadec-2-enoyl-CoA(4-)

ChEBI 77545

Formed in:
- H+ + pentadecanoyl-CoA + oxidized [electron-transfer flavoprotein] <=> Reduced electron-transferring flavoprotein + (2E)-pentadecenoyl-CoA (rxn52574)
Consumed in:
- FADH2 + (2E)-pentadecenoyl-CoA => FAD + pentadecanoyl-CoA (rxn51262)